CadR-PbrR regulon
Dechloromonas aromatica RCB, RegPrecise 3

Biological process: Lead resistance; Cadmium resistance
Effector: Lead ion, (Pb2+); Cadmium, ion (Cd2+)
Regulator family: MerR
Regulator locus tag: Daro_2256, Daro_2633
Regulog: CadR-PbrR - Various betaproteobacteria
Regulator type: Transcription factor
Regulation mode: activator
Size: 3 genes in 2 operons
Method: comparative genomics reconstruction; positions are relative to the first gene's start codon

Regulated operons:
- cadA-lspA. Site: ACTCTGTAGCCACTCAAGGGT at -49 (score 5.6). Genes: cadA (Daro_2631): Lead, cadmium, zinc and mercury transporting ATPase (EC 3.6.3.3); lspA (Daro_2630): Lipoprotein signal peptidase (EC 3.4.23.36).
- cadA. Site: ACCCTATAGTAGCTACAGGGT at -58 (score 6.5). Genes: cadA (Daro_2257): Lead, cadmium, zinc and mercury transporting ATPase (EC 3.6.3.3).
